Bortezomib sensitizing effect on rhTRAIL induced apoptosis in NSCLC cells
Differential molecular mechanisms of bortezomib sensitization to rhTRAIL in non-small cell lung cancer cell lines. Paweł Kochany, et al. Explor Target Antitumor Ther. 2025;6(NA). PMC12576343, F5

Schematic representation of the bortezomib sensitizing effect on rhTRAIL induced apoptosis in NSCLC cells. Bortezomib enhances rhTRAIL-induced apoptosis by modulating either the extrinsic or intrinsic apoptotic pathways (indicated by the dashed arrows for bortezomib). Inhibition is indicated by blunt-ended arrows. rhTRAIL-induced apoptosis involves both intrinsic and extrinsic pathways in H460 cells, with bortezomib enhancing apoptosis through the caspase-8/Bid signaling loop (indicated by fat arrows and decreased XIAP inhibition indicated by dashed blunt-added arrow). In A549 cells, TRAIL alone triggers a weak extrinsic apoptotic response (thin arrows), whereas bortezomib significantly amplifies this effect via the same caspase-8/Bid pathway (fat arrows). In SW1573 cells, bortezomib primarily facilitates rhTRAIL-induced apoptosis through the extrinsic apoptotic pathway (dashed arrows for the intrinsic pathway; fat arrows for the extrinsic pathway). Created in BioRender. Anielska, A. (2025) https://BioRender.com/6v0bvz3. Paweł Kochany has obtained permission to reuse the figure

Possible Homo sapiens genes, matched automatically to the figure's text: FADD, BID, BAX, XIAP
